ZCCHC14: innate immunity interactions
Curated in InnateDB. Organism: Homo sapiens.

- ZCCHC14 interacts with ELAVL1 (physical association; ZCCHC14 rna). anti bait coimmunoprecipitation, epithelial cell, cervical cancer cell line, PMID 19322201